MtmMI, O-methyltransferase (MITE MITE0000014; uniprot Q194P7, genpept CAK50791.1)

Organism: Streptomyces argillaceus
Cluster: mithramycin (MIBiG BGC0000247)
Cofactors: SAM

Reaction 1: methylation. 4-DPMC is the first stable intermediate of the mithramycin biosynthesis. This is converted into PMC by methylation at C-4-O through the MtmMI methyltransferase in Streptomyces argillaceus
  CC(=O)C1=C(O)[C@@H](O)C2Cc3cc4cc(O)cc(O)c4c(O)c3C(=O)C2(O)C1=O => CO[C@@H]1C(O)=C(C(C)=O)C(=O)C2(O)C(=O)c3c(cc4cc(O)cc(O)c4c3O)CC12 [intermediate]
  reaction SMARTS: [#6:27]-[#6:26](=[O:28])-[#6:16]-1=[#6:17](-[#8:20])-[#6@@H:18](-[#8:19])-[#6:11]2-[#6:12]-[c:9]3[c:10][c:1]4[c:2][c:3](-[#8:25])[c:4][c:5](-[#8:24])[c:6]4[c:7](-[#8:23])[c:8]3-[#6:13](=[O:22])[C:14]2([#8:29])[#6:15]-1=[O:21]>>[#6]-[#8:19]-[#6@H:18]-1-[#6:11]2-[#6:12]-[c:9]3[c:10][c:1]4[c:2][c:3](-[#8:25])[c:4][c:5](-[#8:24])[c:6]4[c:7](-[#8:23])[c:8]3-[#6:13](=[O:22])[C:14]2([#8:29])[#6:15](=[O:21])-[#6:16](-[#6:26](-[#6:27])=[O:28])=[#6:17]-1-[#8:20]
  evidence: In vitro assay, Knock-out studies; doi:10.1074/jbc.275.5.3065

References: doi:10.1074/jbc.275.5.3065, doi:10.1186/s12934-020-01368-3